Reaction: S-Adenosyl-L-methionine + Cobalt-precorrin 3 <-> S-Adenosyl-L-homocysteine + Cobalt-precorrin 4 (SABIO-RK)